Data on one enzyme class from the literature (BRENDA) (part 2 of 2)

Lan, X.; Zeng, J.; Liu, K.; Zhang, F.; Bai, G.; Chen, M.; Liao, Z.; Huang, L. Comparison of two hyoscyamine 6beta-hydroxylases in engineering scopolamine biosynthesis in root cultures of Scopolia lurida (2018), Biochem. Biophys. Res. Commun., 497, 25-31 .
Organisms: Hyoscyamus niger
Cloning: overexpression in hairy root cultures of Scopolia lurida
Application: synthesis (overexpression of the enzyme (H6H) enhances the biosynthesis of anisodamine and scopolamine in hairy root cultures of Scopolia lurida, which should improve its commercial value. The tropane alkaloids anisodamine and and scopolamine are clinically used as anticholinergic agents)

Naik, T.; Vanitha, S.; Rajvanshi, P.; Chandrika, M.; Kamalraj, S.; Jayabaskaran, C. Novel microbial sources of tropane alkaloids first report of production by endophytic fungi isolated from Datura metel L (2018), Curr. Microbiol., 75, 206-212 .
Organisms: Datura metel
Application: analysis (the enzyme is a molecular marker for PCR-based screening approach for tropane alkaloids producing endophytic fungi)

Kluza, A.; Wojdyla, Z.; Mrugala, B.; Kurpiewska, K.; Porebski, P.J.; Niedzialkowska, E.; Minor, W.; Weiss, M.S.; Borowski, T. Regioselectivity of hyoscyamine 6beta-hydroxylase-catalysed hydroxylation as revealed by high-resolution structural information and QM/MM calculations (2020), Dalton Trans., 49, 4454-4469 .
Organisms: Datura metel
Natural substrates and products: L-hyoscyamine + 2-oxoglutarate + O2 -> (6S)-hydroxyhyoscyamine + succinate + CO2
Substrates and products: L-hyoscyamine + 2-oxoglutarate + O2 -> (6S)-hydroxyhyoscyamine + succinate + CO2 (Glu116 interacts with the tertiary amine located on the hyoscyamine tropane moiety and Tyr326 forms CH-pi hydrogen bonds with the hyoscyamine phenyl ring)
Metals and ions: Fe2+ (Fe2+-dependent enzyme)
Function: physiological function (the enzyme is involved in the biosynthesis of scopolamine)
Crystal structure: sitting-drop vapour diffusion method
Cloning: expression in Escherichia coli BL21(DE3)

Fischer, C.; Kwon, M.; Ro, D.K.; van Belkum, M.J.; Vederas, J.C. Isolation, expression and biochemical characterization of recombinant hyoscyamine-6beta-hydroxylase from Brugmansia sanguinea - tuning the scopolamine production (2018), MedChemComm, 9, 888-892 .
Organisms: Brugmansia sanguinea
Natural substrates and products: L-hyoscyamine + 2-oxoglutarate + O2 -> (6S)-hydroxyhyoscyamine + succinate + CO
KM: 0.069 mM for L-hyoscyamine (pH 7.6, 34°C)
Function: physiological function (rate-limiting key enzymes in the biosynthesis of scopolamine)
Variants: truncation of an H6H enzyme flexible N-terminal region yields an active and stable yet more compact enzyme version
Subunits: monomer (x * 38768, calculated from sequence)
Molecular weight: 38768 Da (calculated from sequence, predominantly exists as monomer (90%))
pI: 4.75 (calculated from sequence)
Cloning: expression in Escherichia coli fused to a small ubiquitin-like modifier protein (SUMO) bearing an N-terminal His6-tag
Purification: SUMO-fusion procedure

Kohnen, K.; Sezgin, S.; Spiteller, M.; Hagels, H.; Kayser, O. Localization and organization of scopolamine biosynthesis in Duboisia myoporoides R. Br (2018), Plant Cell Physiol., 59, 107-118 .
Organisms: Duboisia myoporoides
Natural substrates and products: L-hyoscyamine + 2-oxoglutarate + O2 -> (6S)-hydroxyhyoscyamine + succinate + CO
Source tissue: leaf (transcript encoding h6h is highest in the leaves of 3-month-old plants. At this time point, a 3.5fold higher expression level of h6h is detected in the leaves compared with the roots. In 6-week-old plants, comparable expression levels are observed for this gene in root and leaf tissue. Six-month-old plants exhibit a slightly higher expression level of h6h in the leaf tissue than in the root tissue); root (transcript encoding h6h is highest in the leaves of 3-month-old plants. At this time point, a 3.5fold higher expression level of h6h is detected in the leaves compared with the roots. In 6-week-old plants, comparable expression levels are observed for this gene in root and leaf tissue. Six-month-old plants exhibit a slightly higher expression level of h6h in the leaf tissue than in the root tissue); stem

Li, Q.; Zhu, T.; Zhang, R.; Bu, Q.; Yin, J.; Zhang, L.; Chen, W. Molecular cloning and functional analysis of hyoscyamine 6beta-hydroxylase (H6H) in the poisonous and medicinal plant Datura innoxia mill (2020), Plant Physiol. Biochem., 153, 11-19 .
Organisms: Datura inoxia
Natural substrates and products: L-hyoscyamine + 2-oxoglutarate + O2 -> (6S)-hydroxyhyoscyamine + succinate + CO2
Function: physiological function (the enzyme takes part in anisodamine and scopolamine biosynthesis)
Source tissue: root (high Dih6h mRNA level)
Cloning: heterologously expressed in Escherichia coli
Purification: His-tag affinity technique

Schlesinger, D.; Davidovich Rikanati, R.; Volis, S.; Faigenboim, A.; Vendramin, V.; Cattonaro, F.; Hooper, M.; Oren, E.; Taylor, M.; Sitrit, Y.; Inbar, M.; Lewinsohn, E. Alkaloid chemodiversity in Mandragora spp. is associated with loss-of-functionality of MoH6H, a hyoscyamine 6beta-hydroxylase gene (2019), Plant Sci., 283, 301-310 .
Organisms: Mandragora autumnalis
Natural substrates and products: L-hyoscyamine + 2-oxoglutarate + O2 -> (6S)-hydroxyhyoscyamine + succinate + CO
Substrates and products: L-hyoscyamine + 2-oxoglutarate + O2 -> (6S)-hydroxyhyoscyamine + succinate + CO (the bifunctional enzyme also catalyzes the conversion of (6S)-6beta-hydroxyhyoscyamine to scopolamine, cf. EC 1.14.20.13)
Function: physiological function (the bifunctional enzyme catalyzes the last two steps in the scopolamine biosynthetic pathway: the hydroxylation of L-hyoscyamine to 6beta-hydroxyhyoscyamine (anisodamine) and its subsequent epoxidation to scopolamine)

Enzyme: EC 1.14.11.11: hyoscyamine (6S)-dioxygenase.
Lan 2018, Protein: H6H (P24397)
Lan 2018, Names used: H6H; hyoscyamine 6beta-hydroxylase
Naik 2018, Protein: H6H (Q6EZB3)
Naik 2018, Names used: H6H; hyoscyamine 6beta-hydroxylase
Kluza 2020, Protein: H6H (Q6EZB3)
Kluza 2020, Names used: H6H; hyoscyamine 6beta-hydroxylase
Fischer 2018, Names used: H6H; hyoscyamine-6beta-hydroxylase
Kohnen 2018, Protein: A0A1S6LXV6
Kohnen 2018, Names used: H6H; hyoscyamine 6beta-hydroxylase
Li 2020, Protein: Mill
Li 2020, Names used: Dih6h; H6H; hyoscyamine 6beta-hydroxylase
Schlesinger 2019, Protein: A0A6M6R148
Schlesinger 2019, Names used: H6H; hyoscyamine 6beta-hydroxylase